pyruvate-derived opine biosynthesis I (bacteria)

Organisms with evidence: Agrobacterium tumefaciens (strain 15955), Pecten maximus
Source: MetaCyc
The source copy stores no step order; order and directions below are inferred from shared metabolites.

Reaction steps:
1. H+ + NADPH + pyruvate + L-lysine => H2O + NADP+ + D-lysopine (EC 1.5.1.16; D-LYSOPINE-DEHYDROGENASE-RXN)
   enzyme: D-lysopine synthase [Agrobacterium tumefaciens], encoded by ocs (P0A395)
2. L-arginine + pyruvate + NADH + H+ => D-octopine + NAD+ + H2O (EC 1.5.1.11; 1.5.1.11-RXN)
   enzyme: D-octopine synthase [Pecten maximus], encoded by odh1 (Q9BHM6); inhibited by 5,5'-dithio-bis-2-nitrobenzoate, N-ethylmaleimide, p-chloromercuriphenylsulfonate, phthalaldehyde, δ-guanidinovalerate, pyruvate, propanoate, L-arginine, agmatine (competitive)
   enzyme: D-octopine synthase [Agrobacterium tumefaciens], encoded by ocs (P0A395); inhibited by 6-aminohexanoate (competitive), NADP+ (uncompetitive)
3. S-methyl-L-methionine + pyruvate + NADPH + H+ => sulfonopine + NADP+ + H2O (EC 1.5.1.-; RXN-14860)
   enzyme: sulfonopine synthase [Agrobacterium tumefaciens], encoded by ocs (P0A395)

Genes (2): ocs, odh1

Identifier: PWY-8450
Pathway class: Opine Biosynthesis
Expected taxonomic range: Rhizobium/Agrobacterium group
